Target: MYH13
Organism: Homo sapiens
Identifier: Q9UKX3
Protein name: Myosin-13

Regulation collected from pathway and interaction resources:
1. Signalling regulators without a cited paper, each activates MYH13: CDC42BPA, PPP1R12A, ROCK1, ROCK2 [Wang]
2. YY1 (Transcriptional repressor protein YY1) represses transcription of MYH13 [ExTRI, NTNU.Curated; PMID 12754214, 15367688, 15567155]
3. AR (Androgen receptor) regulates transcription of MYH13 [HTRIdb; PMID 20610535]
4. Binding partners, no direction known: LSM7 [HPRD, SPIKE; PMID 15231747, 17145710]

Intercellular roles and location: intracellular